Organism: Mycolicibacterium gilvum (strain PYR-GCK) (Mycobacterium gilvum (strain PYR-GCK))

Sub-pathway: sn-glycerol 3-phosphate from glycerol
Step 1 of 1: Glycerol kinase, gene glpK (Mflv_1327), UniProt A4T5Y1, EC 2.7.1.30
  glycerol + ATP = sn-glycerol 3-phosphate + ADP + H(+) [RHEA:21644]
  Regulation: Inhibited by fructose 1,6-bisphosphate (FBP).
  Evidence for the pathway: by sequence model

Pathway: glycerol degradation via glycerol kinase pathway (polyol metabolism) in Mycolicibacterium gilvum (strain PYR-GCK) (Mycobacterium gilvum (strain PYR-GCK)).
